AAD14 (SGD:S000005275)
Organism: Saccharomyces cerevisiae S288C
Type: Gene Ontology causal activity model

Annotated activities:
- AAD14 has aryl-alcohol dehydrogenase (NADP+) activity [sequence similarity: PMID 10572264]
- AAD14 acts in aldehyde metabolic process [sequence similarity: PMID 10572264]
Other statements:
- AAD14 has no recorded location [no data found: GO_REF:0000015]
- aryl-alcohol dehydrogenase (NADP+) activity